# Pden_3389 regulon

Organism: Paracoccus denitrificans PD1222
Source: RegPrecise 3
Regulator type: Transcription factor
Size: 6 genes in 2 operons
Method: comparative genomics reconstruction; positions are relative to the first gene's start codon

Regulated operons:
Operon Pden_3389
  Sites: ACATTGCATGCAATGT at -184 (score 3.9); TGTTTGCATGCAACTG at -100 (score 4.1); AGATTGCATGCAACTT at -38 (score 4.5)
  Pden_3389: Transcriptional regulator associated with tricarboxylic transport, GntR family
Operon Pden_3388-tctC-Pden_3386-tctB-tctA
  Sites: CAGTTGCATGCAAACA at -196 (score 4.1); ACATTGCATGCAATGT at -112 (score 3.9)
  Pden_3388: Homoserine dehydrogenase (EC 1.1.1.3)
  tctC (Pden_3387): Tricarboxylate transport protein TctC, periplasmic binding subunit
  Pden_3386: Kynurenine formamidase, bacterial (EC 3.5.1.9)
  tctB (Pden_3385): Tricarboxylate transport protein TctB, small permease component
  tctA (Pden_3384): Tricarboxylate transport membrane protein TctA, large permease component

Biological process: Glycolate utilization; Lactate utilization
Regulator family: GntR/Others
Regulator locus tag: Pden_3389
Regulog: Pden_3389 - Rhodobacterales
